phylloquinol biosynthesis

Organism: Arabidopsis thaliana
Source: AraCyc 15.0

Identifier: PWY-5027
Synonyms: vitamin K1 biosynthesis; phylloquinone biosynthesis
Pathway class: Phylloquinol Biosynthesis; Vitamin Biosynthesis
Evidence: experimental
References: PMID 8626063, 15686525, 10722690, 11772039, 11470786, 15681848

Summary:
General background:

Phylloquinone (vitamin K1, 2-methyl-3-phytyl-1,4-naphthoquinone) acts as the electron transfer cofactor A1 of photosystem I (PS I) in higher plants and cyanobacteria. In microbial organisms a very similar compound menaquinone (menaquinol-8 biosynthesis) plays an essential role in several anaerobic electron transport systems [PMID 8626063]. The chemical structure of menaquinone (vitamin K2) exhibits a partly unsaturated predominantly C-40 side chain whereas phylloquinone consists of a mostly saturated, C-20 phytyl side chain [PMID 15686525].

The biosynthesis of phylloquinone was studied in detail in the cyanobacteria Synechocystis sp. PCC 6803 and the genes encoding enzymes of this pathway were identified by comparison with genes encoding enzymes of the menaquinone biosynthetic pathway in Escherichia coli [PMID 8626063]. With the isolation and functional confirmation of the homolog genes in Synechocystis encoding for phytyl transferase, 1,4-dihydroxy-2-naphthoate synthase [PMID 10722690], 2-phytyl-1,4-naphthoquinone methyltransferase [PMID 11772039], SHCHC synthase and o-succinylbenzoic acid-CoA synthase most of the enzymatic steps of the phylloquinone bisoynthesis have been determined and proven to be highly identical with those in the menaquinone biosynthesis.

The biosynthesis of certain components of the multienzyme complex PS I of cyanobacteria and plants such as phylloquinone have been found to follow analogous routes including corresponding enzymatic activities which reflects the function and phylogenetic origin of PS I in photosynthetic species. 

About the pathway:

The enzymatic steps involved in the biosynthesis of phylloquinone in cyanobacteria and plants are almost identical to the biosynthetic route leading to the microbial complement menaquinone. However, it has been demonstrated in cell suspensions of Galium mollugo that the formation of the key intermediate 1,4-dihydroxy-2-naphtoate (DHNA) preferably occurs via 4-(2'-carboxyphenyl)-4-oxobutyryl CoA. The o-succinylbenzoate CoA ligase catalyzes the attachment of the CoA to the C1 of the side chain of o-succinylbenzoate (OSB), creating the "aliphatic" variant of o-succinylbenzoate-CoA instead of forming the "aromatic" isomer where the CoA ester is attached to the aromatic carboxyl group. 

The following reaction, the prenylation of DHNA is the discernible step between phylloquinone and menaquinone biosynthesis. The DHNA phytyltransferase catalyzes the attachment of a C-20 phytyl side chain leading to demethylphylloquinone [PMID 15686525], whereas the microbial DHNA octaprenyltransferase attaches a C-40 side chain forming 2-demethylmenaquinone-8. 

It has been found that phylloquinone is not absolutely required for efficient electron transfer in PS I [PMID 10722690]. In Synechocystis sp. PCC 6803 benzoquinones such as plastoquinone-9, usually acting as secondary electron acceptor in PS II [PMID 11470786] [PMID 15681848] can efficiently replace phylloquinone in the A1-site of PS I as a one-electron cofactor. However, as shown in an Arabidopsis mutant the deficiency of phylloquinone causes distortions in the thylakoid structure of chloroplasts, may abolish PS I and affects the functionality of PS II [PMID 15686525].

Reaction steps:
1. 2-carboxy-1,4-naphthoquinol + an oxidized electron acceptor => 2-carboxy-1,4-naphthoquinone + a reduced electron acceptor (RXN-17066)
   no enzyme is linked to this step in the database
2. 2-carboxy-1,4-naphthoquinone + phytyl diphosphate + H+ => demethylphylloquinone + diphosphate + CO2 (EC 2.5.1.130; RXN-7568)
   enzyme: DHNA phytyl transferase, encoded by ABC4 (AT1G60600.2); evidence: experimental, PMID 15686525, 10722690
3. demethylphylloquinone + NADPH + H+ => demethylphylloquinol + NADP+ (EC 1.6.5.12; RXN-17007)
   no enzyme is linked to this step in the database
4. S-adenosyl-L-methionine + demethylphylloquinol => phylloquinol + S-adenosyl-L-homocysteine + H+ (EC 2.1.1.fq; RXN-7569)
   enzyme: AT5G54400.1, encoded by AT5G54400.1; evidence: computational
   enzyme: AT3G15530.1, encoded by AT3G15530.1; evidence: computational
   enzyme: 2-phytyl-1,4-naphthoquinone methyltransferase, encoded by AT1G23360.1; located in chloroplast; evidence: experimental, PMID 17082184

Genes (4): ABC4, AT5G54400, AT3G15530, MENG
